Pathway figure: PLCBeta-G protein signaling pathway
Paper: PHOSPHOLIPASE Cβ CONNECTS G PROTEIN SIGNALING WITH RNA INTERFERENCE. Suzanne Scarlata, et al. Adv Biol Regul. ;61:51-57. PMC4884482, Fig. 1
Automatic matches of the figure's words to Homo sapiens gene names (unchecked): PRKCZ, PRKCI, PRKCQ, PRKCH, PRKCA, PRKCB, PRKCG, PRKD3, PLCB1, PLCB2, PRKCD, PRKCE, PLCB3, PLCB4, FOXM1

Caption: The PLCβ-G protein signaling pathway.
